ONO-LB 457
Mus musculus, Comparative Toxicogenomics Database, MeSH C067523

Interactions in context:
- ONO-LB 457 binds to and results in decreased activity of LTB4R protein (PMID 11886531)
